RHEA:55228: 4alpha-hydroxymethyl-4beta-methyl-5alpha-cholest-7-en-3beta-ol + 2 Fe(II)-[cytochrome b5] + O2 + 2 H(+) = 3beta-hydroxy-4beta-methyl-5alpha-cholest-7-ene-4alpha-carbaldehyde + 2 Fe(III)-[cytochrome b5] + 2 H2O

Left side:
- 4alpha-hydroxymethyl-4beta-methyl-5alpha-cholest-7-en-3beta-ol [4α-hydroxymethyl-4β-methyl-5α-cholest-7-en-3β-ol]: CHEBI:146140; formula C29H50O2, charge 0; SMILES CC(C)CCC[C@@H](C)[C@H]1CC[C@H]2C3=CC[C@H]4[C@](C)(CO)[C@@H](O)CC[C@]4(C)[C@H]3CC[C@]12C
- O2 [dioxygen]: CHEBI:15379; formula O2, charge 0; SMILES O=O
- 2 x Fe(II)-[cytochrome b5]: GENERIC:10438; reactive part Fe(2+) (CHEBI:29033)
- 2 x H(+) [hydron]: CHEBI:15378; formula H, charge 1; SMILES [H+]
Right side:
- 3beta-hydroxy-4beta-methyl-5alpha-cholest-7-ene-4alpha-carbaldehyde [3β-hydroxy-4β-methyl-5α-cholest-7-ene-4α-carbaldehyde]: CHEBI:16286; formula C29H48O2, charge 0; SMILES CC(C)CCC[C@@H](C)[C@H]1CC[C@H]2C3=CC[C@H]4[C@](C)(C=O)[C@@H](O)CC[C@]4(C)[C@H]3CC[C@]12C
- 2 x Fe(III)-[cytochrome b5]: GENERIC:10439; reactive part Fe(3+) (CHEBI:29034)
- 2 x H2O [water]: CHEBI:15377; formula H2O, charge 0; SMILES O
Reaction SMILES (left to right): [H][C@@]12C/C=C3\[C@]([H])(CC[C@@]4(C)[C@@]3([H])CC[C@]4([H])[C@H](C)CCCC(C)C)[C@@]1(C)CC[C@H](O)[C@@]2(C)CO.[Fe+2].[Fe+2].O=O.[H+].[H+]>>[H][C@@]12C/C=C3\[C@]([H])(CC[C@@]4(C)[C@@]3([H])CC[C@]4([H])[C@H](C)CCCC(C)C)[C@@]1(C)CC[C@H](O)[C@@]2(C)C=O.[Fe+3].[Fe+3].[H]O[H].[H]O[H]
Status: approved, chemically balanced.
Cross-references: MetaCyc RXN-6271; KEGG R05733
Comment: RHEA:55228 part of RHEA:55220

Literature: PMID:4383278, PMID:7430141, PMID:4234469, PMID:9240456, PMID:3949790, PMID:7228857, PMID:5791927
